SEC65 (SGD:S000004573)
Organism: Saccharomyces cerevisiae S288C
Type: Gene Ontology causal activity model

Annotated activities:
- SEC65 has 7S RNA binding [PMID 14681587]
- SEC65 acts in SRP-dependent cotranslational protein targeting to membrane [PMID 10921896]
- SEC65 acts in SRP-dependent cotranslational protein targeting to membrane, signal sequence recognition [PMID 1313947]
Other statements:
- SEC65 (part of signal recognition particle, endoplasmic reticulum targeting) [PMID 7925282]